Pfkl (MGI:MGI:97547)
GO-CAM causal activity model. Organism: Mus musculus.

Annotated activities:
- Pfkl has 6-phosphofructokinase activity [direct assay: PMID 8172601]
- Pfkl acts causally upstream of or within negative regulation of insulin secretion [direct assay: PMID 9287040]
- Pfkl acts causally upstream of or within glycolytic process [direct assay: PMID 9287040]
- Pfkl acts causally upstream of or within response to glucose [direct assay: PMID 9287040]
- Pfkl acts causally upstream of or within fructose 6-phosphate metabolic process [direct assay: PMID 8172601]
Other statements:
- Pfkl (located in cytosol) [direct assay: PMID 2521854]